MNXR200038: reaction in the MetaNetX namespace

Reaction: H(+) (MNXM1) + (15S)-hydroperoxy-(5Z,8Z,11Z,13E)-eicosatetraenoate (MNXM730447) + L-cysteine (MNXM738068) = eoxin E4 (MNXM52254) + H2O (WATER)
Mass and charge balanced.
Compounds:
- H(+) (MNXM1; mnx:PROTON), H, charge 1, SMILES [H+]
- (15S)-hydroperoxy-(5Z,8Z,11Z,13E)-eicosatetraenoate (MNXM730447; chebi:57446), C20H31O4, charge -1, SMILES CCCCC[C@@H](/C=C/C=C\C/C=C\C/C=C\CCCC(=O)[O-])OO
- L-cysteine (MNXM738068; chebi:35235), C3H7NO2S, charge 0, SMILES [NH3+][C@@H](CS)C(=O)[O-]
- eoxin E4 (MNXM52254; chebi:63986), C23H37NO5S, charge 0, SMILES CCCCC[C@H](O)[C@@H](/C=C/C=C/C=C\C/C=C\CCCC(=O)O)SC[C@H](N)C(=O)O
- H2O (WATER; mnx:WATER), H2O, charge 0, SMILES [H]O[H]

The same reaction in each source database:
- MetaCyc RXN-23427: (15S)-HpETE + L-cysteine + H+ => eoxin E4 + H2O
